Complex: RAB11B-ZFYVE27 complex
Species: Homo sapiens
Database: CORUM
Description: Protrudin is a membrane protein that regulates polarized vesicular trafficking in neurons (PMID:24668814). It serves as an adaptor molecule that connects KIF5 and its cargoes in vesicular transport during process formation. Protrudin facilitated the interaction of KIF5 with Rab11, VAP-A and -B, Surf4, and RTN3, suggesting that protrudin serves as an adaptor protein and that the protrudin-KIF5 complex contributes to the transport of these proteins in neurons. Coimmunoprecipitation experiments in HeLa revealed that protrudin also associated with GDP-Rab11a and GDP-Rab11b to similar extents.
Synonyms: Protrudin-YPT3 complex; RAB11B-SPG33 complex
Functions: endoplasmic reticulum; vesicle-mediated transport
Disease: The protrudin gene (ZFYVE27) is mutated in a subset of individuals with hereditary spastic paraplegia (HSP), and protrudin is therefore also referred to as spastic paraplegia 33 (SPG33). It is suggested that protrudin contributes to the regulation of ER morphology and function, and that its deregulation by mutation is a causative defect in HSP (PMID:24668814).
Cell line: HeLa cells
Purification: coimmunoprecipitation
Reference: PMID 21976701

Subunits (2):
- RAB11B (RAB11B, member RAS oncogene family): Ras-related protein Rab-11B
- ZFYVE27 (zinc finger FYVE-type containing 27): Protrudin
